Ligand: PAP8
Organism: Arabidopsis thaliana
Protein name: Purple acid phosphatase 8

Receptors in cell-cell communication lists:
1. TRH1: listed by PlantPhoneDB; from IntAct; from BIOGRID